13(S)-HPODE (cpd02873) in ModelSEED biochemistry

formula C18H31O4, charge -1, mass 311.0; SMILES CCCCC[C@@H](/C=C/C=C\CCCCCCCC(=O)[O-])OO; InChIKey JDSRHVWSAMTSSN-IRQZEAMPSA-M

Synonyms: (13S)-HPODE; (13S)-hydroperoxy-(9Z,11E)-octadecadienoate; (9Z,11E)-(13S)-13-Hydroperoxyoctadeca-9,11-dienoate; (9Z,11E)-(13S)-13-Hydroperoxyoctadeca-9,11-dienoic acid; (9Z,11E)-(13S)-13-hydroperoxyoctadeca-9,11-dienoate; (9Z,11E,13S)-13-hydroperoxyoctadeca-9,11-dienoate; 13(S)-HPODE anion; 13(S)-hydroperoxy-9(Z),11(E)-octadecadienoate

KEGG C04717; MetaCyc 13-HYDROPEROXYOCTADECA-911-DIENOATE; ChEBI 57466; BiGG 13Shpocdcy1829Z11Ea

Formed in:
- O2 + Linoleate => 13(S)-HPODE (rxn02590, EC 1.13.11.12, 1.13.11.33)
- 13(S)-HPODE [outside] <=> 13(S)-HPODE [inside] (rxn29348)
- O2 + linoleic acid (all cis C18:2) n-6 <=> 13(S)-HPODE (rxn35271)
- H2O + 13(S)-HODE => 2 GSH + 13(S)-HPODE (rxn57298)
Consumed in:
- 13(S)-HPODE => 12-Oxo-9(Z)-dodecenoic acid + hexanal (rxn19911)
- 13(S)-HPODE => H2O + (9Z,11E,1'E)-12-(1'-hexenyloxy)-9,11-dodecadienoic acid (rxn24964, EC 4.2.1.M18)
- 2 H+ + 13(S)-HPODE => H2O + 13(S)-HODE (rxn35270)
- 13(S)-HPODE => H2O + (9Z,11E,1'E)-12-(1'Z-hexenyloxy)-9,11-dodecadienoate (rxn43981, EC 4.2.1.M20)
- 13(S)-HPODE => H2O + (11Z)-etheroleate (rxn47357)
- 13(S)-HPODE => H2O + 13-KODE (rxn52681)
- 2 GSH + 13(S)-HPODE => H2O + Oxidized glutathione + 13(S)-HODE (rxn52709)
- 13(S)-HPODE => 11-hydroxy-(12S,13S)-epoxy-(9Z)-octadecenoate (rxn52913)
- H2O + 13(S)-HPODE => 9,12,13-TriHOME (rxn60088)